IMPA2 (Homo sapiens): relations recorded in KEGG
Pathway Commons derived these pairs by rule from the database's reactions. Any PMIDs belong to those reactions, and may not test the pair.

IMPA2 catalyses a step that follows the step catalysed by GLA.
IMPA2 catalyses a step that precedes the step catalysed by GLA.